Reaction: UDP (MNXM1102128) + H(+) (MNXM1) + gentisate 5-O-beta-D-xylopyranoside (MNXM525844) = UDP-alpha-D-xylose (MNXM1363954) + 2,5-dihydroxybenzoate (MNXM850)
Mass and charge balanced.
Compounds:
- UDP (MNXM1102128; chebi:58223), C9H11N2O12P2, charge -3, SMILES O=C1C=CN([C@@H]2O[C@H](COP(=O)([O-])OP(=O)([O-])[O-])[C@@H](O)[C@H]2O)C(=O)N1
- H(+) (MNXM1; mnx:PROTON), H, charge 1, SMILES [H+]
- gentisate 5-O-beta-D-xylopyranoside (MNXM525844; metacycM:CPD-19191), C12H13O8, charge -1, SMILES O=C([O-])C1=C(O)C=CC(O[C@H]2OC[C@@H](O)[C@H](O)[C@H]2O)=C1
- UDP-alpha-D-xylose (MNXM1363954; chebi:57632), C14H20N2O16P2, charge -2, SMILES O=C1C=CN([C@@H]2O[C@H](COP(=O)([O-])OP(=O)([O-])O[C@H]3OC[C@@H](O)[C@H](O)[C@H]3O)[C@@H](O)[C@H]2O)C(=O)N1
- 2,5-dihydroxybenzoate (MNXM850; chebi:58044), C7H5O4, charge -1, SMILES O=C([O-])C1=C(O)C=CC(O)=C1

The same reaction in each source database:
- MetaCyc: gentisate + UDP-alpha-D-xylose => gentisate 5-O-beta-D-xylopyranoside + UDP + H+

Names: gentisate 5-O-xylosyltransferase
EC numbers: 2.4.1
Source identifiers: MetaCyc RXN18C3-51
MetaNetX MNXR165319
